Biosynthesis of 5-isoprenylindole-3-carboxylate β-D-glycosyl ester in Streptomyces sp. RM-5-8

Organism: Streptomyces sp. RM-5-8 (NCBI taxon 1429103)
Biosynthetic class: other
Locus: KT895008.1
Annotation: completeness unknown, quality questionable.

Compounds
- 5-isoprenylindole-3-carboxylate β-D-glycosyl ester: C20H21NO7, 387.1318 Da; SMILES CC(=CCC1=CC2=C(C=C1)C(=CN2)C(=O)O[C@H]3[C@@H]([C@H](C=C(O3)C(=O)O)O)O)C; database ids pubchem:123132247

Genes, in cluster order
- ANA09434.1 (847 aa, + strand): hypothetical protein. predicted role: transport
- ANA09433.1 (449 aa, - strand): hypothetical protein. predicted role: biosynthetic, additional; domain order oMT
- ANA09432.1 (461 aa, - strand): hypothetical protein. predicted role: biosynthetic, additional; domains Pyr_redox_2
- ANA09431.1 (313 aa, - strand): hypothetical protein
- ANA09430.1 (201 aa, - strand): hypothetical protein
- ANA09442.1 (159 aa, - strand): hypothetical protein
- ANA09449.1 (438 aa, - strand): PriG. predicted role: biosynthetic, additional
- ANA09448.1 (244 aa, - strand): PriF
- ANA09447.1 (365 aa, - strand): PriE
- ANA09446.1 (458 aa, - strand): PriD. predicted role: biosynthetic, additional; domains p450
- ANA09441.1 (73 aa, + strand): hypothetical protein
- ANA09440.1 (376 aa, + strand): hypothetical protein
- ANA09439.1 (126 aa, + strand): hypothetical protein
- ANA09438.1 (205 aa, + strand): hypothetical protein
- ANA09445.1 (448 aa, + strand): PriC. predicted role: biosynthetic, additional
- ANA09444.1 (385 aa, + strand): PriB. predicted role: biosynthetic; domains indole_PTase
- ANA09443.1 (457 aa, + strand): PriA. domain order Beta_elim_lyase
- ANA09429.1 (139 aa, - strand): hypothetical protein
- ANA09435.1 (338 aa, - strand): hypothetical protein
- ANA09436.1 (205 aa, - strand): hypothetical protein
- ANA09437.1 (525 aa, - strand): hypothetical protein. predicted role: regulatory; domains Pkinase

References: PMID 28166207, PMID 25961722